MNXR205687: reaction in the MetaNetX namespace

Reaction: Protein-Tyrosine + H2O = L-tyrosine
Not balanced or not checked.

The same reaction in each source database:
- VMH HMR_7616: L-tyrosine => Water + Protein-Tyrosine
